MNXR103964: RE3561

Reaction: H2O2 (MNXM732620) + 18E-20-oxo-20-CoA-LTB4 (MNXM734420) = 20-CoA-20-oxo-leukotriene B4 (MNXM734695) + O2 (MNXM735438)
Mass and charge balanced.
Compounds:
- H2O2 (MNXM732620; chebi:16240), H2O2, charge 0, SMILES [H]OO[H]
- 18E-20-oxo-20-CoA-LTB4 (MNXM734420; biggM:CE6186), C41H57N7O21P3S, charge -5, SMILES CC(C)(COP(=O)([O-])OP(=O)([O-])OC[C@H]1O[C@@H](N2C=NC3=C(N)N=CN=C32)[C@@H](O)[C@H]1OP(=O)([O-])[O-])C(O)C(=O)NCCC(=O)NCCSC(=O)C=CCC/C=C\C[C@H](O)C=C/C=C/C=C[C@H](O)CCCC(=O)[O-]
- 20-CoA-20-oxo-leukotriene B4 (MNXM734695; biggM:CE6182), C41H59N7O21P3S, charge -5, SMILES CC(C)(COP(=O)([O-])OP(=O)([O-])OC[C@H]1O[C@@H](N2C=NC3=C(N)N=CN=C32)[C@@H](O)[C@H]1OP(=O)([O-])[O-])C(O)C(=O)NCCC(=O)NCCSC(=O)CCCC/C=C\C[C@H](O)C=C/C=C/C=C\[C@H](O)CCCC(=O)[O-]
- O2 (MNXM735438; chebi:15379), O2, charge 0, SMILES O=O

The same reaction in each source database:
- BiGG RE3561M (RE3561): Hydrogen peroxide + 18E-20-oxo-20-CoA-LTB4 = O2 O2 + 20-CoA-20-oxo-leukotriene B4
- BiGG RE3561X (RE3561): Hydrogen peroxide + 18E-20-oxo-20-CoA-LTB4 = O2 O2 + 20-CoA-20-oxo-leukotriene B4
